Type: small molecule
Organism: Homo sapiens

Targets:
[this small molecule] down-regulates the activity of DIO (protein family) by chemical inhibition. PMID 27347897
[this small molecule] down-regulates the activity of DIO1 by chemical inhibition. PMID 27347897

Regulator: 6-propyl-2-thiouracil
Identifier: CHEBI:8502